Kinetic measurements of one enzymatic reaction
Gallus gallus: alcohol dehydrogenase (NADP+) (EC 1.1.1.2). Source: Isolation and characterization of multiforms of aldehyde reductase in chicken kidney (PMID 6343086).
  forward direction; tissue kidney; rate law Michaelis-Menten; pH 6, 25 °C; Km(o-Nitrobenzaldehyde) 0.0046 M, Vmax 6.167e-05 mol s^-1 g^-1, concentration(NADPH) 8e-05 M
  forward direction; tissue kidney; rate law Michaelis-Menten; pH 6, 25 °C; Vmax 2.733e-05 mol s^-1 g^-1, Km(o-Nitrobenzaldehyde) 0.0028 M, concentration(NADPH) 8e-05 M
  forward direction; tissue kidney; rate law Michaelis-Menten; pH 6, 25 °C; Vmax 4.333e-05 mol s^-1 g^-1, Km(o-Nitrobenzaldehyde) 0.0046 M, concentration(NADPH) 8e-05 M
Gallus gallus: aldehyde reductase (EC 1.1.1.21). Source: Isolation and characterization of multiforms of aldehyde reductase in chicken kidney (PMID 6343086).
  forward direction; tissue kidney; rate law Michaelis-Menten; pH 6, 25 °C; Km(o-Nitrobenzaldehyde) 0.0033 M, concentration(NADPH) 8e-05 M, Vmax 0.000275 mol s^-1 g^-1
  forward direction; tissue kidney; rate law Michaelis-Menten; pH 6, 25 °C; Vmax 0.0003133 mol s^-1 g^-1, concentration(NADPH) 8e-05 M, Km(o-Nitrobenzaldehyde) 0.0035 M
Mus musculus: With NAD(+) or NADP(+) as acceptor (EC 1.1.1). Source: Mouse liver dihydrodiol dehydrogenases. Identity of the predominant and a minor form with 17 beta-hydroxysteroid dehydrogenase and aldehyde reductase (PMID 3276326).
  forward direction; tissue liver; pH 6, 25 °C; concentration(NADPH) 8e-05 M, Km(o-Nitrobenzaldehyde) 0.00026 M, Vmax 2.417e-05 mol s^-1 g^-1
Mus musculus: With NAD(+) or NADP(+) as acceptor (EC 1.1.1), Akr1c21 (Q91WR5). Source: Mouse liver dihydrodiol dehydrogenases. Identity of the predominant and a minor form with 17 beta-hydroxysteroid dehydrogenase and aldehyde reductase (PMID 3276326).
  forward direction; tissue liver; pH 6, 25 °C; concentration(NADPH) 8e-05 M, Vmax 4.35e-05 mol s^-1 g^-1, Km(o-Nitrobenzaldehyde) 2e-06 M
Mus musculus: alcohol dehydrogenase (NADP+) (EC 1.1.1.2). Source: Resolution and partial characterization of two aldehyde reductases of mammalian liver (PMID 15991).
  forward direction; tissue liver; pH 6.4, 25 °C; Km(o-Nitrobenzaldehyde) 0.000769 M, Vmax 0.00095 katal l^-1, concentration(NADPH) 7.5e-05 M
Mus musculus: alcohol dehydrogenase (NADP+) (EC 1.1.1.2), Akr1a1 (Q9JII6). Source: Resolution and partial characterization of two aldehyde reductases of mammalian liver (PMID 15991).
  forward direction; tissue liver; pH 5.4, 25 °C; Km(o-Nitrobenzaldehyde) 0.000116 M, concentration(NADPH) 7.5e-05 M, Vmax 3.333e-05 katal l^-1

Reaction: H+ + NADPH + o-Nitrobenzaldehyde <-> NADP+ + o-Nitrobenzyl alcohol (SABIO-RK)